Members of one enzyme class:

- phenylpyruvate tautomerase. 3-phenylpyruvate = enol-phenylpyruvate
- oxaloacetate tautomerase. oxaloacetate = enol-oxaloacetate
- TDP-4-oxo-6-deoxy-alpha-D-glucose-3,4-oxoisomerase (dTDP-3-dehydro-6-deoxy-alpha-D-galactopyranose-forming). dTDP-4-dehydro-6-deoxy-alpha-D-glucose = dTDP-3-dehydro-6-deoxy-alpha-D-galactose
- TDP-4-oxo-6-deoxy-alpha-D-glucose-3,4-oxoisomerase (dTDP-3-dehydro-6-deoxy-alpha-D-glucopyranose-forming). dTDP-4-dehydro-6-deoxy-alpha-D-glucose = dTDP-3-dehydro-6-deoxy-alpha-D-glucose
- 2,3-diketo-5-methylthiopentyl-1-phosphate enolase. 5-methylsulfanyl-2,3-dioxopentyl phosphate = 2-hydroxy-5-methylsulfanyl-3-oxopent-1-enyl phosphate
- 2-hydroxymuconate tautomerase. (2Z,4E)-2-hydroxyhexa-2,4-dienedioate = (3E)-2-oxohex-3-enedioate
- ascopyrone tautomerase. ascopyrone M = ascopyrone P
- 4-oxalomesaconate tautomerase. (1E)-4-oxobut-1-ene-1,2,4-tricarboxylate = 4-carboxy-2-hydroxy-cis,cis-muconate
- Transferred entry: 5.3.2.5 (2,3-diketo-5-methylthiopentyl-1-phosphate enolase)

These make up enzyme class EC 5.3.2.-: Isomerases > Intramolecular oxidoreductases > Interconverting keto- and enol-groups.
